G protein-coupled estrogen receptor
Class: G protein-coupled receptor

Members:
GPER: GPER1 (G protein-coupled estrogen receptor 1)